Organism: Bradyrhizobium sp. (strain BTAi1 / ATCC BAA-1182)

Sub-pathway: chorismate from D-erythrose 4-phosphate and phosphoenolpyruvate
Step 2 of 7: 3-dehydroquinate synthase, gene aroB (BBta_7572), UniProt A5ETC5, EC 4.2.3.4
  7-phospho-2-dehydro-3-deoxy-D-arabino-heptonate = 3-dehydroquinate + phosphate [RHEA:21968]
  Cofactors: Co(2+), Zn(2+), NAD(+)
  Location: Cytoplasm
  Evidence for the pathway: by sequence model
Step 3 of 7: 3-dehydroquinate dehydratase, gene aroQ (BBta_4214), UniProt A5EJC6, EC 4.2.1.10
  3-dehydroquinate = 3-dehydroshikimate + H2O [RHEA:21096]
  Function: Catalyzes a trans-dehydration via an enolate intermediate.
  Evidence for the pathway: by sequence model
Step 6 of 7: 3-phosphoshikimate 1-carboxyvinyltransferase, gene aroA (BBta_0105), UniProt A5E8B1, EC 2.5.1.19
  3-phosphoshikimate + phosphoenolpyruvate => 5-O-(1-carboxyvinyl)-3-phosphoshikimate + phosphate [RHEA:21256]
  Location: Cytoplasm
  Evidence for the pathway: by sequence model
Step 7 of 7: Chorismate synthase, gene aroC (BBta_2470), UniProt A5EEP1, EC 4.2.3.5
  5-O-(1-carboxyvinyl)-3-phosphoshikimate = chorismate + phosphate [RHEA:21020]
  Cofactors: FMNH2
  Function: Catalyzes the anti-1,4-elimination of the C-3 phosphate and the C-6 proR hydrogen from 5-enolpyruvylshikimate-3-phosphate (EPSP) to yield chorismate, which is the branch point compound that serves as the starting substrate for the three terminal pathways of aromatic amino acid biosynthesis. This reaction introduces a second double bond into the aromatic ring system.
  Evidence for the pathway: by sequence model

Pathway: chorismate biosynthesis (metabolic intermediate biosynthesis) in Bradyrhizobium sp. (strain BTAi1 / ATCC BAA-1182).
